Calvin cycle in Prochlorococcus marinus (strain MIT 9312)

Class: Carbohydrate biosynthesis

Member: D-fructose 1,6-bisphosphatase class 2/sedoheptulose 1,7-bisphosphatase, gene PMT9312_0775, UniProt Q31BB0, EC 3.1.3.11, 3.1.3.37
  beta-D-fructose 1,6-bisphosphate + H2O = beta-D-fructose 6-phosphate + phosphate [RHEA:11064]
  D-sedoheptulose 1,7-bisphosphate + H2O = D-sedoheptulose 7-phosphate + phosphate [RHEA:17461]
  Cofactors: Mn(2+)
